Pathway: CDP-diacylglycerol biosynthesis
Organism: Escherichia coli O157:H7 (strain EC4115 / EHEC)

Class: Phospholipid metabolism

Sub-pathway: CDP-diacylglycerol from sn-glycerol 3-phosphate
Step 1 of 3: Glycerol-3-phosphate acyltransferase, gene plsB (ECH74115_5522), UniProt B5Z182, EC 2.3.1.15
  sn-glycerol 3-phosphate + an acyl-CoA = a 1-acyl-sn-glycero-3-phosphate + CoA [RHEA:15325]
  Location: Cell inner membrane; Peripheral membrane protein; Cytoplasmic side
  Evidence for the pathway: by sequence model
